A KEGG ortholog group

## Pathways
  Oxidative phosphorylation (map00190)
  Metabolic pathways (map01100)
  Thermogenesis (map04714)
  Alzheimer disease (map05010)
  Parkinson disease (map05012)
  Amyotrophic lateral sclerosis (map05014)
  Huntington disease (map05016)
  Prion disease (map05020)
  Pathways of neurodegeneration - multiple diseases (map05022)
  Chemical carcinogenesis - reactive oxygen species (map05208)
  Diabetic cardiomyopathy (map05415)

## Modules
  F-type ATPase, eukaryotes (M00158)

This ortholog is F-type H+-transporting ATPase subunit b.
KEGG ortholog K02127
Symbol: ATPeF0B, ATP5F1, ATP4

## Genes in model organisms
  Homo sapiens (human): ATP5PB
  Mus musculus (house mouse): Atp5pb
  Drosophila melanogaster (fruit fly): ATPsynB
  Caenorhabditis elegans (nematode): asb-2, asb-1
  Saccharomyces cerevisiae (budding yeast): ATP4
  Rattus norvegicus (rat): Atp5pb
  Danio rerio (zebrafish): atp5pb
  Schizosaccharomyces pombe (fission yeast): atp4

## Cross-references
  TC: 3.A.2.1

## References
  Higuti T et al. Molecular cloning of cDNA for the import precursor of human subunit B of H(+)-ATP synthase in mitochondria. Biochem Biophys Res Commun 178:1014-20 (1991) PMID:1831354
